Lysine degradation in Rothia mucilaginosa ATCC 25296
Subsystem of iRM23NL: Genome-scale metabolic model of Rothia mucilaginosa DSM20746 (BioModels MODEL2310240001), a genome-scale metabolic model of Rothia mucilaginosa ATCC 25296. It holds 2 reactions and 1 gene.

reaction | equation | compartment | EC | gene rule | PMID
Lysine oxygenase | L-Lysine + O2 → 5-Aminopentanamide + CO2 + H2O + H+ | cytosol | 1.13.12.2 | - | -
Glutarate-semialdehyde:NAD+ oxidoreductase | H2O + NAD+ + 5-Oxopentanoate ⇌ Glutarate + 2 H+ + NADH | cytosol | 1.2.1.20 | ROTMU0001_RS02370 | -